SNX5 (sorting nexin 5)
Signalling relations curated in SPIKE. Organism: Homo sapiens.

Upstream: MYC activates (+) SNX5 by transcription regulation. MYC putative target genes [Zeller 2006, PMID 17093053]
Interacts with: MIB1 (Y2H) [PMID 16857196]; FANCA (IP) [PMID 16189514]; ITSN1 (IP) [PMID 16169070]